Sildenafil promotes osteogenic differentiation of hMSCs and suppresses bone loss by affecting TGFB signaling
Sildenafil promotes osteogenic differentiation of human mesenchymal stem cells and inhibits bone loss by affecting the TGF-β signaling pathway. Menglong Hu, et al. Stem Cell Res Ther. 2025;16(NA). PMC12016470, F8

Sildenafil promotes osteogenic differentiation of hMSCs and suppresses bone loss by affecting TGF-β signaling. The appropriate concentrations of sildenafil enhanced the proliferation and migration of hMSCs in vitro, and promoted osteogenic differentiation of hMSCs both in vitro and in vivo. In vivo, 10 mg/L sildenafil reduced bone loss in both OVX and TS mice. Sildenafil may promote osteogenic differentiation of hBMSCs by influencing the TGF-β signaling pathway. hMSCs, human mesenchymal stem cells; TGF-β, transforming growth factor-β; OVX, ovariectomized; TS, tail-suspended; hBMSCs, human bone marrow-derived mesenchymal stem cells

Text mining of the figure suggests these Homo sapiens genes: MICE, SMAD2, SMAD3, SMAD4
